oleate biosynthesis

Organism: Saccharomyces cerevisiae S288C
Source: YeastPathways SGD 22.5

Identifier: PWY3O-5268
Synonyms: oleic acid biosynthesis; monounsaturated fatty acid biosynthesis; unsaturated fatty acid biosynthesis
Pathway class: Oleate Biosynthesis
Part of: superpathway of fatty acid biosynthesis, saturated and unsaturated
Linked pathways: stearoyl-CoA -> stearate biosynthesis III (fungi)
Evidence: experimental
References: PMID 1978720, 2674136, 16920014, 8530368

Summary:
Unsaturated fatty acids are essential for all eukaryotes; they are key components of cellular membranes and are used for energy storage. While most eukaryotes can synthesize polyunsaturated fatty acids, Saccharomyces cerevisiae can only form monounsaturated fatty acids, primarily palmitoleate (16:l) and oleate (18:1) (palmitoleate biosynthesis and oleate biosynthesis). 

The monounsaturated fatty acids, palmitoleate (16:l) and oleate (18:1) are formed by the introduction of a single carbon - carbon double bond into the saturated fatty acyl-CoA, palmitoyl and stearoyl-CoA, respectively. OLE1 encodes the sole S. cerevisiae delta-9 fatty acid desaturase, an ER membrane-bound protein that is required for the production of monounsaturated fatty acids [PMID 1978720]. Ole1p catalyzes the formation of a double bond between carbons 9 and 10 (denoted by delta-9) in the cis configuration. Other fungi and eukaryotes have additional fatty acid desaturases that can produce double bonds in the delta12 and delta15 position. 

The Ole1p sequence is similar to homologs in rat and human (SCD1) over the majority of the protein, including a cluster of histidine residues that coordinate the binding of a diiron-oxo prosthetic group within the catalytic site (reviewed in [PMID 16920014]). The rat and yeast proteins are similar enough that exogenously expressed rat protein can rescue an ole1 null mutant [PMID 1978720]. However, Ole1p has an additional C-terminal, 113 amino acid extension (relative to the rat protein), which encodes a cytochrome b5-like domain not found in mammalian desaturases. In animal cells, cytochrome b5 is thought to be the electron donor for fatty acid desaturation. In contrast, the yeast cytochrome b5 (Cyb5) is dispensable for the synthesis of unsaturated fatty acids because Ole1p contains inherent electron donor activity. The rat protein is unable to rescue an ole1 cyb5 double mutant [PMID 8530368].

OLE1 is highly regulated at the levels of both transcription and mRNA stability (reviewed in [PMID 16920014] and [PMID 17087771]). OLE1 transcription is decreased in response to high fatty acid levels [PMID 2687232, 1556107] and increased in response to low oxygen [PMID 10318903] and low temperature [PMID 11855848]. Much of the transcriptional regulation is mediated by two homologous ER membrane-bound transcription factors, Spt23p and Mga2p. In response to stimuli, both Spt23p and Mga2p are activated by ubiquitin-dependent processing into their soluble forms, and then targeted to the nucleus [PMID 9927444, 11007476, 11557770]. Independent of the transcriptional regulation, OLE1 mRNA is also stabilized under fatty acid free conditions and destabilized when fatty acids are added to the growth medium [PMID 8824209]. Mga2p, but not Spt23p, contributes to the regulation of OLE1 mRNA stability [PMID 15220333].

Steps:
1. 2 ferrocytochrome b5 + stearoyl-CoA + oxygen + 2 H+ => 2 ferricytochrome b5 + oleoyl-CoA + 2 H2O (EC 1.14.19.1; 1.14.19.1-RXN)
   enzyme: stearoyl-CoA 9-desaturase, encoded by OLE1 (YGL055W); evidence: experimental, PMID 2674136
2. oleoyl-CoA + H2O => H+ + oleate + coenzyme A (EC 3.1.2.2; RXN-9666)
   no enzyme is linked to this step in the database

Genes (1): OLE1
